# Homoeriodictyol chalcone
KEGG compound C16405

Properties:
- Formula: C16H14O6
- Exact mass: 302.0790
- Mol weight: 302.28

Reactions:
- Feruloyl-CoA + 3 Malonyl-CoA <=> Homoeriodictyol chalcone + 4 CoA + 3 CO2 (R07989, EC 2.3.1.74)
- Homoeriodictyol chalcone <=> Homoeriodictyol (R07992)
- Eriodictyol chalcone <=> Homoeriodictyol chalcone (R08031)

Pathways:
- Flavonoid biosynthesis (map00941)

Classification:
- Lipids > PK  Polyketides > PK12 Flavonoids > PK1212 Chalcones and dihydrochalcones
- Phytochemical compounds > Flavonoids > Flavonoids > Chalcones

Cross-references:
- PubChem: 47205703
- ChEBI: 80485
- LIPIDMAPS: LMPK12120274
- KNApSAcK: C00006974
- NIKKAJI: J279.484E
